Type: synthetic organic

Targets:
- αβ-Hydrolase 6 [ABHD6] (inhibitor, inhibition; pIC50 5.6; human; PMID 30067909)
- monoacylglycerol lipase [MGLL] (inhibitor, irreversible inhibition, selective; pIC50 7.8; human; PMID 30067909)
- monoacylglycerol lipase [Mgll] (inhibitor, irreversible inhibition; pIC50 7.6; mouse; PMID 30067909)
- PLA2-G7 [PLA2G7] (inhibitor, inhibition; pIC50 5.0; human; PMID 30067909)

Ligand: ABX-1431